Candidate Homo sapiens genes, from OCR of the figure and alias matching: CDK6, ZEB1, ANAPC7, IRF1, TGFBR2, SMAD7, PDZD2, CDK4, SYNPO2, SLC38A1, YWHAZ, GCLC, FZD4, MAGI3, ITGB8, TNS3, TMTC3, IL6ST, SPOCK2, QKI, STK39, ATP2A2, FRMD6, MMP14

Caption: miRNA- and TF-mediated sub-network specific to the TGF-β signaling pathway. (A) The network consisted of four modules (Modules 1–4). Module 4 contains three miRNAs (miR-17-5p, miR-9-5p, and miR-130b-3p), two TFs (IRF1 and ZEB1), and one gene (TGFBR2). Edges with different colors represent their validation status as assessed using three independent data sets. Blue edge: Regulations were strongly validated by three independent data sets; black edge: strongly validated by two independent data sets; red edge: validated by two independent data sets; and, green edge: either not validated or do not exist commonly in all the three validation data sets. Strong validation is defined as a Spearman rank correlation P-value < 0.05. (B) Bar plot illustrates percentage of validated targets for four modules. The x-axis represents the four modules. The y-axis represents percentage of validated targets observed for each module.
Paper: Reproducible combinatorial regulatory networks elucidate novel oncogenic microRNAs in non-small cell lung cancer. Ramkrishna Mitra, et al. RNA. 2014 Sep;20(9):1356-1368. PMC4138319, FIGURE 3
Pathway figure: miRNA- and TF-mediated sub-network specific to the TGFB signaling pathway
